One subsystem of iECO26_1355, a genome-scale metabolic model of Escherichia coli O26:H11 str. 11368: 196 reactions and 175 genes.

- 3-hydroxycinnamic acid + H+ + NADH + O2 => 2,3-dihydroxicinnamic acid + H2O + NAD+ in the cytosol. 3-hydroxycinnamate hydroxylase (EC 1.14.13.127), encoded by mhpA.
- 2,3-dihydroxicinnamic acid + O2 => H+ + 2-hydroxy-6-ketononatrienedioate in the cytosol. 2,3-dihydroxycinnamate 1,2-dioxygenase (EC 1.13.11.16), encoded by mhpB.
- H2O + 2-hydroxy-6-ketononatrienedioate => Fumarate + H+ + 2-Oxopent-4-enoate in the cytosol. 2-hydroxy-6-ketononotrienedioate hydrolase (EC 3.7.1.14), encoded by mhpC.
- H2O + 2-Oxopent-4-enoate => 4-Hydroxy-2-oxopentanoate in the cytosol. 2-oxopent-4-enoate hydratase (EC 4.2.1.80), encoded by mhpD.
- 4-Hydroxy-2-oxopentanoate => Acetaldehyde + Pyruvate in the cytosol. 4-hydroxy-2-oxopentanoate aldolase (EC 4.1.3.39, 4.1.2.n4), encoded by mhpE.
- Acetaldehyde + H2O + NAD+ => Acetate + 2 H+ + NADH in the cytosol. Aldehyde dehydrogenase (acetaldehyde, NAD) (EC 1.2.1.3, 1.2.1.5), encoded by puuC.
- Acetaldehyde + H2O + NADP+ => Acetate + 2 H+ + NADPH in the cytosol. Aldehyde dehydrogenase (acetaldehyde, NADP) (EC 1.2.1.4, 1.2.1.-, 1.2.1.5), encoded by aldB.
- 2-Dehydro-3-deoxy-D-galactonate 6-phosphate <=> Glyceraldehyde 3-phosphate + Pyruvate in the cytosol. 2-dehydro-3-deoxy-6-phosphogalactonate aldolase (EC 4.1.2.21, 4.1.2.55), encoded by dgoA.
- D-Tagatose 1,6-biphosphate <=> Dihydroxyacetone phosphate + Glyceraldehyde 3-phosphate in the cytosol. Tagatose-bisphosphate aldolase (EC 4.1.2.40), encoded by (kbaZ and kbaY) or (gatZ and gatY).
- L-Fuculose 1-phosphate <=> Dihydroxyacetone phosphate + L-Lactaldehyde in the cytosol. L-fuculose 1-phosphate aldolase (EC 4.1.2.17), encoded by ygbL or fucA.
- Glycerol 3-phosphate + NADP+ <=> Dihydroxyacetone phosphate + H+ + NADPH in the cytosol. Glycerol-3-phosphate dehydrogenase (NADP) (EC 1.1.1.94), encoded by gpsA.
- L-Rhamnulose 1-phosphate <=> Dihydroxyacetone phosphate + L-Lactaldehyde in the cytosol. Rhamnulose-1-phosphate aldolase (EC 4.1.2.19), encoded by rhaD.
- H2O + L-Lactaldehyde + NAD+ => 2 H+ + L-Lactate + NADH in the cytosol. Lactaldehyde dehydrogenase (EC 1.2.1.22), encoded by aldA.
- H+ + L-Lactaldehyde + NADH <=> (S)-Propane-1,2-diol + NAD+ in the cytosol. Lacaldehyde reductase (S-propane-1,2-diol forming) (EC 1.1.1.77), encoded by fucO.
- Methylisocitrate <=> Pyruvate + Succinate in the cytosol. Methylisocitrate lyase (EC 4.1.3.30), encoded by prpB.
- Propanoyl-CoA + Succinate => Propionate (n-C3:0) + Succinyl-CoA in the cytosol. Propanoyl-CoA: succinate CoA-transferase (EC 2.8.3.1), encoded by scpC.
- ATP + CoA + Propionate (n-C3:0) => ADP + Phosphate + Propanoyl-CoA in the cytosol. Acetate-CoA ligase (ADP-forming) (EC 6.2.1.13), encoded by acs.
- H2O + Oxaloacetate + Propanoyl-CoA => 2-Methylcitrate + CoA + H+ in the cytosol. 2-methylcitrate synthase (EC 2.3.3.5), encoded by prpC.
- 2-Methylcitrate => Cis-2-Methylaconitate + H2O in the cytosol. 2-methylcitrate dehydratase (EC 4.2.1.79), encoded by prpD.
- Cis-2-Methylaconitate + H2O <=> Methylisocitrate in the cytosol. 2-methylisocitrate dehydratase (EC 4.2.1.99), encoded by acnB.
- Phosphate + Propanoyl-CoA => CoA + Propanoyl phosphate in the cytosol. Phosphate acetyltransferase (EC 2.3.1.8, 2.3.1.222), encoded by pta.
- ADP + Propanoyl phosphate <=> ATP + Propionate (n-C3:0) in the cytosol. Propionate kinase (EC 2.7.2.15), encoded by tdcD.
- Succinyl-CoA => (S)-Methylmalonyl-CoA in the cytosol. Methylmalonyl-CoA mutase, encoded by yliK.
- H+ + (S)-Methylmalonyl-CoA => CO2 + Propanoyl-CoA in the cytosol. Methylmalonyl-CoA decarboxylase (EC 4.1.1.9, 4.1.1.41), encoded by scpB.
- Succinyl-CoA => (R)-Methylmalonyl-CoA in the cytosol. Methylmalonyl-CoA mutase (EC 5.4.99.2), encoded by yliK.
- 3-(3-hydroxy-phenyl)propionate + H+ + NADH + O2 => 3-(2,3-Dihydroxyphenyl)propanoate + H2O + NAD+ in the cytosol. 3-(3-hydroxy-phenyl)propionate hydroxylase (EC 1.14.13.127), encoded by mhpA.
- 3-(2,3-Dihydroxyphenyl)propanoate + O2 => H+ + 2-Hydroxy-6-oxonona-2,4-diene-1,9-dioate in the cytosol. 2,3-dihydroxypheylpropionate 1,2-dioxygenase (EC 1.13.11.16), encoded by mhpB.
- H2O + 2-Hydroxy-6-oxonona-2,4-diene-1,9-dioate => H+ + 2-Oxopent-4-enoate + Succinate in the cytosol. 2-hydroxy-6-ketonona-2,4-dienedioic acid hydrolase (EC 3.7.1.14), encoded by mhpC.
- 1,4-alpha-D-glucan => Maltohexaose in the cytosol. Alpha-amylase, encoded by amyA.
- Maltose + Maltohexaose => D-Glucose + Maltoheptaose in the cytosol. Amylomaltase (maltohexaose) (EC 2.4.1.25), encoded by malQ.
- Acetyl-CoA + D-Glucose <=> 6-Acetyl-D-glucose + CoA in the cytosol. D-glucose O-acetyltransferase (EC 2.3.1.79), encoded by maa.
- D-Glucose <=> D-Fructose in the cytosol. Xylose isomerase (EC 5.3.1.5), encoded by xylA.
- ATP + D-Fructose => ADP + D-Fructose 6-phosphate + H+ in the cytosol. Hexokinase (D-fructose:ATP) (EC 2.7.1.1, 2.7.1.4), encoded by mak.
- D-Fructose 6-phosphate + H2O => D-Fructose + Phosphate in the cytosol. D-fructose 6-phosphate phosphatase, encoded by ybiV.
- D-Mannitol 1-phosphate + NAD+ <=> D-Fructose 6-phosphate + H+ + NADH in the cytosol. Mannitol-1-phosphate 5-dehydrogenase (EC 1.1.1.17), encoded by mtlD.
- D-Mannose 6-phosphate <=> D-Fructose 6-phosphate in the cytosol. Mannose-6-phosphate isomerase (EC 5.3.1.8), encoded by manA.
- NAD+ + D-Sorbitol 6-phosphate <=> D-Fructose 6-phosphate + H+ + NADH in the cytosol. Sorbitol-6-phosphate dehydrogenase (EC 1.1.1.140), encoded by srlD.
- H2O + Maltoheptaose => D-Glucose + Maltohexaose in the cytosol. Maltodextrin glucosidase (maltoheptaose) (EC 3.2.1.20), encoded by malZ.
- H2O + Maltohexaose => D-Glucose + Maltopentaose in the cytosol. Maltodextrin glucosidase (maltohexaose) (EC 3.2.1.20), encoded by malZ.
- Maltose + Maltopentaose => D-Glucose + Maltohexaose in the cytosol. Amylomaltase (maltopentaose) (EC 2.4.1.25), encoded by malQ.
- Maltohexaose + Phosphate <=> D-Glucose 1-phosphate + Maltopentaose in the cytosol. Maltodextrin phosphorylase (maltohexaose) (EC 2.4.1.1), encoded by malP.
- Maltopentaose + Phosphate <=> D-Glucose 1-phosphate + Maltotetraose in the cytosol. Maltodextrin phosphorylase (maltopentaose) (EC 2.4.1.1), encoded by malP.
- Maltoheptaose + Phosphate <=> D-Glucose 1-phosphate + Maltohexaose in the cytosol. Maltodextrin phosphorylase (maltoheptaose) (EC 2.4.1.1), encoded by malP.
- D-Glucose 1-phosphate <=> D-Glucose 6-phosphate in the cytosol. Phosphoglucomutase (EC 5.4.2.2, 5.4.2.8, 5.4.2.5), encoded by yqaB or pgm.
- Fructoselysine Phosphate + H2O <=> D-Glucose 6-phosphate + L-Lysine in the cytosol. Fructoselysine phosphate deglycase, encoded by frlB.
- D-Glucose 6-phosphate + UDPglucose => H+ + Alpha,alpha'-Trehalose 6-phosphate + UDP in the cytosol. Alpha,alpha-trehalose-phosphate synthase (UDP-forming) (EC 2.4.1.15), encoded by otsA.
- H2O + Alpha,alpha'-Trehalose 6-phosphate => D-Glucose 6-phosphate + D-Glucose in the cytosol. Trehalose-6-phosphate hydrolase (EC 3.2.1.93, 3.2.1.122), encoded by treC.
- H2O + Alpha,alpha'-Trehalose 6-phosphate => Phosphate + Trehalose in the cytosol. Trehalose-phosphatase (EC 3.1.3.12), encoded by otsB.
- H2O + Trehalose => 2 D-Glucose in the cytosol. Alpha,alpha-trehalase (EC 3.2.1.28), encoded by treF.
- Alpha-D-Galactose 1-phosphate + UDPglucose <=> D-Glucose 1-phosphate + UDPgalactose in the cytosol. UDPglucose--hexose-1-phosphate uridylyltransferase (EC 2.7.7.12), encoded by galT.
- UDPglucose <=> UDPgalactose in the cytosol. UDPglucose 4-epimerase (EC 5.1.3.2), encoded by galE.
- Maltose + Maltotetraose => D-Glucose + Maltopentaose in the cytosol. Amylomaltase (maltotetraose) (EC 2.4.1.25), encoded by malQ.
- H2O + Maltopentaose => D-Glucose + Maltotetraose in the cytosol. Maltodextrin glucosidase (maltopentaose) (EC 3.2.1.20, 3.2.1.74), encoded by malZ.
- H2O + Maltotetraose => D-Glucose + Maltotriose in the cytosol. Maltodextrin glucosidase (maltotetraose), encoded by malZ.
- Maltose + Maltotriose => D-Glucose + Maltotetraose in the cytosol. Amylomaltase (maltotriose) (EC 2.4.1.25), encoded by malQ.
- H2O + Maltotriose => D-Glucose + Maltose in the cytosol. Maltodextrin glucosidase (maltotriose) (EC 3.2.1.20), encoded by malZ.
- Acetyl-CoA + Maltose <=> Acetyl-maltose + CoA in the cytosol. Maltose O-acetyltransferase (EC 2.3.1.79), encoded by maa.
- 1,4-alpha-D-glucan => Maltohexaose in the periplasm. Alpha-amylase (periplasm), encoded by malS.
- Arbutin 6-phosphate + H2O => D-Glucose 6-phosphate + Hydroquinone in the cytosol. Arbutin 6-phosphate glucohydrolase (EC 3.2.1.86), encoded by bglA.
- N-acetylmuramate 6-phosphate + H2O => N-Acetyl-D-glucosamine 6-phosphate + D-Lactate in the cytosol. N-acetylmuramate 6-phosphate hydrolase (EC 4.2.1.126), encoded by murQ.
- N-Acetyl-D-glucosamine 6-phosphate + H2O => Acetate + D-Glucosamine 6-phosphate in the cytosol. N-acetylglucosamine-6-phosphate deacetylase (EC 3.5.1.25), encoded by nagA.
- D-Glucosamine 6-phosphate + H2O => D-Fructose 6-phosphate + Ammonium in the cytosol. Glucosamine-6-phosphate deaminase (EC 3.5.99.6), encoded by nagB.
- N-Acetyl-D-mannosamine 6-phosphate <=> N-Acetyl-D-glucosamine 6-phosphate in the cytosol. N-acetylmannosamine 6-phosphate epimerase (EC 5.1.3.9), encoded by nanE.
- D-Ribulose 5-phosphate <=> D-Arabinose 5-phosphate in the cytosol. Arabinose-5-phosphate isomerase (EC 5.3.1.13), encoded by kdsD or gutQ.
- N-Acetylneuraminate => N-Acetyl-D-mannosamine + Pyruvate in the cytosol. N-Acetylneuraminate lyase (EC 4.1.3.3), encoded by nanA.
- N-Acetyl-D-mannosamine + ATP => N-Acetyl-D-mannosamine 6-phosphate + ADP + H+ in the cytosol. N-acetyl-D-mannosamine kinase (EC 2.7.1.60), encoded by nanK.
- Adenosine + H2O => Adenine + D-Ribose in the cytosol. Adenosine hydrolase (EC 3.2.2.8, 3.2.2.7, 3.2.2.1), encoded by rihC.
- ATP + D-Ribose => ADP + H+ + Alpha-D-Ribose 5-phosphate in the cytosol. Ribokinase (EC 2.7.1.15), encoded by rbsK.
- Alpha-D-Ribose 1-phosphate <=> Alpha-D-Ribose 5-phosphate in the cytosol. Phosphopentomutase (EC 5.4.2.7, 5.4.2.2), encoded by yhfW or deoB.
- H2O + Alpha-D-Ribose 5-phosphate => Phosphate + D-Ribose in the cytosol. Ribose 5-phosphate phosphatase, encoded by ybiV.
- D-Glyceraldehyde + H+ + NADH <=> Glycerol + NAD+ in the cytosol. Alcohol dehydrogenase (glycerol) (EC 1.1.1.72, 1.1.1.21), encoded by frmA.
- ATP + Glycerol => ADP + Glycerol 3-phosphate + H+ in the cytosol. Glycerol kinase (EC 2.7.1.30), encoded by glpK.
- Glycerol 3-phosphate + H2O => Glycerol + Phosphate in the cytosol. Glycerol-3-phosphatase (EC 3.1.3.2, 3.1.3.21), encoded by ybiV.
- Glycerol + NAD+ => Dihydroxyacetone + H+ + NADH in the cytosol. Glycerol dehydrogenase (EC 1.1.1.6), encoded by gldA.
- Dihydroxyacetone + Phosphoenolpyruvate => Dihydroxyacetone phosphate + Pyruvate in the cytosol. Dihydroxyacetone phosphotransferase (EC 2.7.1.121), encoded by dhaK and dhaL and dhaH and ptsH and ptsI.
- H2O + NAD+ + Phenylacetaldehyde <=> 2 H+ + NADH + Phenylacetic acid in the cytosol. Aldehyde dehydrogenase (phenylacetaldehyde, NAD) (EC 1.2.1.5, 1.2.1.39), encoded by feaB.
- ATP + CoA + Phenylacetic acid => AMP + Phenylacetyl-CoA + Diphosphate in the cytosol. Phenylacetate-CoA ligase (EC 6.2.1.30), encoded by paaK.
- H+ + NADPH + O2 + Phenylacetyl-CoA => H2O + NADP+ + Ring 1,2-epoxyphenylacetyl-CoA in the cytosol. Ring 1,2-phenylacetyl-CoA epoxidase (NADPH), encoded by paaA and paaB and paaC and paaD and paaE.
- Ring 1,2-epoxyphenylacetyl-CoA <=> 2-oxepin-2(3H)-ylideneacetyl-CoA in the cytosol. Ring 1,2-epoxyphenylacetyl-CoA isomerase (oxepin-CoA forming), encoded by paaG.
- 2-oxepin-2(3H)-ylideneacetyl-CoA + 2 H2O + NADP+ => 3-oxo-5,6-dehydrosuberyl-CoA + 2 H+ + NADPH in the cytosol. Oxepin-CoA hydrolase/ 3-oxo-5,6-dehydrosuberyl-CoA semialdehyde dehydrogenase (NADP+), encoded by maoC.
- 3-oxo-5,6-dehydrosuberyl-CoA + CoA => 2,3-dehydroadipyl-CoA + Acetyl-CoA in the cytosol. 3-oxo-5,6-dehydrosuberyl-CoA thiolase (EC 2.3.1.223), encoded by paaG and paaJ.
- 2,3-dehydroadipyl-CoA + H2O <=> (3S)-3-Hydroxyadipyl-CoA in the cytosol. 2,3-dehydroadipyl-CoA hydratase (EC 4.2.1.17), encoded by paaF.
- (3S)-3-Hydroxyadipyl-CoA + NAD+ <=> H+ + NADH + 3-Oxoadipyl-CoA in the cytosol. 3-hydroxyadipyl-CoA dehydrogenase (NAD+) (EC 1.1.1.35, 1.1.1.157), encoded by paaH.
- CoA + 3-Oxoadipyl-CoA => Acetyl-CoA + Succinyl-CoA in the cytosol. 3-oxoadipyl-CoA thiolase (EC 2.3.1.16, 2.3.1.174), encoded by paaJ.
- H2O + NADP+ + Propanal => 2 H+ + NADPH + Propionate (n-C3:0) in the cytosol. Aldehyde dehydrogenase (propanal, NADP), encoded by aldB.
- Butanal + H2O + NAD+ => Butyrate (n-C4:0) + 2 H+ + NADH in the cytosol. Aldehyde dehydrogenase (butanal, NAD), no gene assigned.
- Allantoate + 2 H2O + 2 H+ => CO2 + 2 Ammonium + (-)-Ureidoglycolate in the cytosol. Allantoate amidohydrolase (EC 3.5.3.9), encoded by allC.
- NAD+ + (-)-Ureidoglycolate => H+ + NADH + Oxalureate in the cytosol. Ureidoglycolate dehydrogenase (EC 1.1.1.154, 1.1.1.350), encoded by allD.
- D-Altronate => 2-Dehydro-3-deoxy-D-gluconate + H2O in the cytosol. Altronate hydrolase (EC 4.2.1.7), encoded by uxaA.
- 2-Dehydro-3-deoxy-D-gluconate + ATP => 2-Dehydro-3-deoxy-D-gluconate 6-phosphate + ADP + H+ in the cytosol. 2-dehydro-3-deoxygluconokinase (EC 2.7.1.45, 2.7.1.178), encoded by kdgK.
- L-ascorbate-6-phosphate + H2O => 3-keto-L-gulonate-6-phosphate + H+ in the cytosol. L-ascorbate 6-phosphate lactonase (EC 3.1.1.-), encoded by ulaG.
- 3-keto-L-gulonate-6-phosphate + H+ => CO2 + L-Xylulose 5-phosphate in the cytosol. 3-keto-L-gulonate 6-phosphate decarboxylase (EC 4.1.1.85), encoded by ulaD or sgbH.
- L-Xylulose 5-phosphate => L-Ribulose 5-phosphate in the cytosol. L-xylulose 5-phosphate 3-epimerase (EC 5.-.-.-, 5.1.3.22), encoded by ulaE.
- L-Ribulose 5-phosphate <=> D-Xylulose 5-phosphate in the cytosol. L-ribulose-phosphate 4-epimerase (EC 5.1.3.4), encoded by ulaF or sgbE or araD.
- L-Arabinose <=> L-Ribulose in the cytosol. L-arabinose isomerase (EC 5.3.1.4, 5.3.1.5), encoded by araA.
- ATP + L-Ribulose => ADP + H+ + L-Ribulose 5-phosphate in the cytosol. L-ribulokinase (L-ribulose) (EC 2.7.1.16), encoded by araB.
- Trans-Cinnamate + H+ + NADH + O2 => Cis-3-(3-carboxyethenyl)-3,5-cyclohexadiene-1,2-diol + NAD+ in the cytosol. Cinnamate dioxygenase (EC 1.14.12.19), encoded by hcaE and hcaF and hcaC and hcaD.
- Cis-3-(3-carboxyethenyl)-3,5-cyclohexadiene-1,2-diol + NAD+ => 2,3-dihydroxicinnamic acid + H+ + NADH in the cytosol. 2,3-dihydroxycinnamate dehydrogenase (EC 1.3.1.87), encoded by hcaB.
- Cytidine + H2O => Cytosine + D-Ribose in the cytosol. Cytidine hydrolase (EC 3.2.2.3, 3.2.2.8), encoded by rihB or rihA or rihC.
- 2,3-diaminopropionate + H2O => 2 Ammonium + Pyruvate in the cytosol. 2,3-diaminopropionate amonnia lyase (EC 4.3.1.15), encoded by ygeX.
- 6,7-Dihydropteridine + 3 H+ + NADPH => NADP+ + 5,6,7,8-tetrahydropteridine in the cytosol. Dihydropteridine reductase (EC 1.5.1.34), encoded by nfnB. Closed in the default model.
- 6,7-Dihydropteridine + 3 H+ + NADH => NAD+ + 5,6,7,8-tetrahydropteridine in the cytosol. Dihydropteridine reductase (NADH) (EC 1.5.1.34), encoded by nfnB. Closed in the default model.
- Diacetylchitobiose-6-phosphate + H2O => N-Acetyl-D-glucosamine 6-phosphate + N-Acetyl-D-glucosamine in the cytosol. Diacetylchitobiose-6-phosphate hydrolase, encoded by chbF.
- 2,5-diketo-D-gluconate + H+ + NADPH => 2-Dehydro-L-gulonate + NADP+ in the cytosol. 2,5-diketo-D-gluconate reductase, encoded by dkgB or dkgA.
- 2-Dehydro-L-gulonate + H+ + NADH => D-Gluconate + NAD+ in the cytosol. 2-Dehydro-L-gulonate reductase to gluconate (NADH), encoded by tiaE.
- ATP + D-Gluconate => 6-Phospho-D-gluconate + ADP + H+ in the cytosol. Gluconokinase (EC 2.7.1.12), encoded by gntK.
- 2-Dehydro-L-gulonate + H+ + NADPH => D-Gluconate + NADP+ in the cytosol. 2-Dehydro-L-gulonate reductase to gluconate (NADPH), encoded by tiaE.
- 2-Dehydro-L-gulonate + H+ + NADH => L-Idonate + NAD+ in the cytosol. 2-dehydro-L-gulonate reductase (NADH), encoded by tiaE.
- 2-Dehydro-L-gulonate + H+ + NADPH => L-Idonate + NADP+ in the cytosol. 2-dehydro-L-gulonate reductase (NADPH), encoded by tiaE.
- 2,5-diketo-D-gluconate + H+ + NADH => 5-Dehydro-D-gluconate + NAD+ in the cytosol. 2,5-diketo-D-gluconate reductase (NADH), encoded by tiaE.
- 2,5-diketo-D-gluconate + H+ + NADPH => 5-Dehydro-D-gluconate + NADP+ in the cytosol. 2,5-diketo-D-gluconate reductase (NADPH) (EC 1.1.1.215), encoded by tiaE.
- 2,3-Dioxo-L-gulonate + H+ + NADH => 3-Dehydro-L-gulonate + NAD+ in the cytosol. 2,3 dioxo-L-gulonate reductase (EC 1.1.1.130), encoded by yiaK.
- 3-Dehydro-L-gulonate + ATP => 3-keto-L-gulonate-6-phosphate + ADP + H+ in the cytosol. 3-keto-L-gulonate kinase (EC 2.7.1.53), encoded by lyx.
- D-tartrate => H2O + Oxaloacetate in the cytosol. D(-)-tartrate dehydratase (EC 4.2.1.81), encoded by fumA.
- L-Fucose <=> L-fuculose in the cytosol. L-fucose isomerase (EC 5.3.1.3), encoded by fucI.
- ATP + L-fuculose => ADP + L-Fuculose 1-phosphate + H+ in the cytosol. L-fuculokinase (EC 2.7.1.51), encoded by fucK.
- ATP + D-Fructose 1-phosphate => ADP + D-Fructose 1,6-bisphosphate + H+ in the cytosol. Fructose-1-phosphate kinase (EC 2.7.1.56), encoded by fruK.
- Psicoselysine <=> Fructoselysine in the cytosol. Fructoselysine 3-epimerase, encoded by frlC.
- ATP + Fructoselysine => ADP + Fructoselysine Phosphate + H+ in the cytosol. Fructoselysine Kinase, encoded by frlD.
- Beta D-Galactose => D-Galactose in the periplasm. Aldose-1-epimerase (EC 5.1.3.3), encoded by galM.
- H2O + Melibiose => D-Galactose + D-Glucose in the cytosol. A-galactosidase (melibiose) (EC 3.2.1.22), encoded by melA.
- ATP + D-Galactose <=> ADP + Alpha-D-Galactose 1-phosphate + H+ in the cytosol. Galactokinase (EC 2.7.1.6), encoded by wcaK or galK.
- Glycerol 2-phosphate + H2O => Glycerol + Phosphate in the cytosol. Glycerol-2-phosphate phosphatase (EC 3.1.3.19), encoded by suhB.
- Glycerol 2-phosphate + H2O => Glycerol + Phosphate in the periplasm. Glycerol 2-phosphate phosphatase (periplasmic) (EC 3.1.3.19), encoded by aphA.
- D-Glucarate => 5-Dehydro-4-deoxy-D-glucarate + H2O in the cytosol. Glucarate dehydratase (EC 4.2.1.40), encoded by gudX or gudD.
- 5-Dehydro-4-deoxy-D-glucarate => 2-Hydroxy-3-oxopropanoate + Pyruvate in the cytosol. 5-dehydro-4-deoxyglucarate aldolase (EC 4.1.2.20), encoded by garL.
- Hydroxypyruvate <=> 2-Hydroxy-3-oxopropanoate in the cytosol. Hydroxypyruvate isomerase (EC 5.3.1.22), encoded by hyi.
- 2-Hydroxy-3-oxopropanoate + H+ + NADH <=> (R)-Glycerate + NAD+ in the cytosol. Tartronate semialdehyde reductase (EC 1.1.1.60), encoded by glxR or garR.
- D-Galactarate => 5-Dehydro-4-deoxy-D-glucarate + H2O in the cytosol. Galactarate dehydratase (EC 4.2.1.42), encoded by garD.
- L-Galactonate + NAD+ => H+ + NADH + D-Tagaturonate in the cytosol. L-galactonate oxidoreductase (EC 1.1.1.), encoded by yjjN.
- D-Galacturonate <=> D-Tagaturonate in the cytosol. Glucuronate isomerase (D-galacturonate) (EC 5.3.1.12), encoded by uxaC.
- D-Altronate + NAD+ <=> H+ + NADH + D-Tagaturonate in the cytosol. Tagaturonate reductase (EC 1.1.1.58), encoded by uxaB.
- D-Galactonate => 2-Dehydro-3-deoxy-D-galactonate + H2O in the cytosol. Galactonate dehydratase (EC 4.2.1.140, 4.2.1.6), encoded by dgoD.
- 2-Dehydro-3-deoxy-D-galactonate + ATP => 2-Dehydro-3-deoxy-D-galactonate 6-phosphate + ADP + H+ in the cytosol. 2-dehydro-3-deoxygalactonokinase (EC 2.7.1.58, 2.7.1.178), encoded by dgoK.
- Galactitol 1-phosphate + NAD+ <=> H+ + NADH + D-Tagatose 6-phosphate in the cytosol. Galactitol-1-phosphate dehydrogenase (EC 1.1.1.251), encoded by gatD.
- ATP + D-Tagatose 6-phosphate => ADP + H+ + D-Tagatose 1,6-biphosphate in the cytosol. Phosphofructokinase (EC 2.7.1.11, 2.7.1.144, 2.7.1.56), encoded by pfkA.
- D-Glucuronate <=> D-Fructuronate in the cytosol. Glucuronate isomerase (D-glucuronate) (EC 5.3.1.12), encoded by uxaC.
- D-Mannonate + NAD+ <=> D-Fructuronate + H+ + NADH in the cytosol. Mannonate oxidoreductase (EC 1.1.1.57), encoded by uxuB.
- H+ + Hydroxypyruvate + NADH => (R)-Glycerate + NAD+ in the cytosol. Hydroxypyruvate reductase (NADH) (EC 1.1.1.26, 1.1.1.29, 1.1.1.81), encoded by ycdW or tiaE.
- H+ + Hydroxypyruvate + NADPH => (R)-Glycerate + NADP+ in the cytosol. Hydroxypyruvate reductase (NADPH) (EC 1.1.1.79, 1.1.1.81), encoded by ycdW or tiaE.
- L-Lyxose => L-Xylulose in the cytosol. Lyxose isomerase (EC 5.3.1.-), encoded by rhaA.
- ATP + L-Xylulose => ADP + H+ + L-Xylulose 5-phosphate in the cytosol. L-xylulokinase (EC 2.7.1.53), encoded by araB or lyx.
- D-Malate + NAD+ => CO2 + NADH + Pyruvate in the cytosol. Malate decarboxylating oxidoreductase (decarboxylating) (EC 1.1.1.83), encoded by yeaU.
- H2O + 2(alpha-D-Mannosyl-6-phosphate)-D-glycerate => (R)-Glycerate + D-Mannose 6-phosphate in the cytosol. 2-O-alpha-mannosyl-6-phosphate-D-glycerate hydrolase (EC 3.2.1.170), encoded by mngB.
- H2O + D-Mannose 6-phosphate => D-Mannose + Phosphate in the cytosol. Mannose 6-phosphate phosphatase, encoded by ybiV.
- ATP + D-Mannose => ADP + H+ + D-Mannose 6-phosphate in the cytosol. Hexokinase (D-mannose:ATP) (EC 2.7.1.1, 2.7.1.7), no gene assigned.
- D-Mannose 1-phosphate <=> D-Mannose 6-phosphate in the cytosol. Phosphomannomutase (EC 5.4.2.8), encoded by cpsG.
- D-Mannonate => 2-Dehydro-3-deoxy-D-gluconate + H2O in the cytosol. D-mannonate hydrolyase (EC 4.2.1.8), encoded by uxuA.
- H2O + Lactose => D-Galactose + D-Glucose in the cytosol. B-galactosidase (EC 3.2.1.23, 3.2.1.108), encoded by lacZ.
- H2O + Lactose => D-Galactose + D-Glucose in the periplasm. B-galactosidase (EC 3.2.1.23, 3.2.1.108), encoded by bglX.
- 2-Oxobutanoate + CoA => Formate + Propanoyl-CoA in the cytosol. 2-Oxobutanoate formate lyase (EC 2.3.1.54), encoded by ((pflA and pflB) and yfiD) or (pflA and pflB) or (pflA and tdcE).
- Formyl-CoA(4-) + Oxalate <=> Formate + Oxalyl-CoA in the cytosol. Formyl-CoA Transferase (EC 2.8.3.16), encoded by frc.
- H+ + Oxalyl-CoA => CO2 + Formyl-CoA(4-) in the cytosol. Oxalyl-CoA decarboxylase (EC 4.1.1.8), encoded by oxc.
- 2-Phosphoglycolate + H2O => Glycolate + Phosphate in the cytosol. Phosphoglycolate phosphatase (EC 3.1.3.18), encoded by gph.
- 2-Demethylmenaquinone 8 + Glycolate => 2-Demethylmenaquinol 8 + Glyoxylate in the cytosol. Glycolate oxidase, encoded by glcD and glcF and glcE.
- Glycolate + Ubiquinone-8 => Glyoxylate + Ubiquinol-8 in the cytosol. Glycolate oxidase, encoded by glcD and glcF and glcE.
- Glycolate + Menaquinone 8 => Glyoxylate + Menaquinol 8 in the cytosol. Glycolate oxidase, encoded by glcD and glcF and glcE.
- H+ + NADH + O2 + Phenylpropanoate => Cis-3-(3-carboxyethyl)-3,5-cyclohexadiene-1,2-diol + NAD+ in the cytosol. Phenylpropanoate Dioxygenase (EC 1.14.12.19), encoded by hcaE and hcaF and hcaC and hcaD.
- Cis-3-(3-carboxyethyl)-3,5-cyclohexadiene-1,2-diol + NAD+ => 3-(2,3-Dihydroxyphenyl)propanoate + H+ + NADH in the cytosol. 2,3-dihydroxyphenylpropionate dehydrogenase (EC 1.3.1.87), encoded by hcaB.
- 6 H2O + Myo-Inositol hexakisphosphate => Myo-Inositol + 6 Phosphate in the periplasm. Phytase (periplasm), encoded by appA.
- 2-Deoxy-D-ribose 1-phosphate <=> 2-Deoxy-D-ribose 5-phosphate in the cytosol. Phosphopentomutase 2 (deoxyribose) (EC 5.4.2.7), encoded by deoB.
- 2-Deoxy-D-ribose 5-phosphate => Acetaldehyde + Glyceraldehyde 3-phosphate in the cytosol. Deoxyribose-phosphate aldolase (EC 4.1.2.4), encoded by deoC.
- ATP + Alpha-D-Ribose 1-phosphate => ADP + H+ + D-Ribose 1,5-bisphosphate in the cytosol. Ribose 1-phosphokinase, no gene assigned.
- ATP + D-Ribose 1,5-bisphosphate => ADP + 5-Phospho-alpha-D-ribose 1-diphosphate in the cytosol. Ribose-1,5-bisphosphokinase (EC 2.7.4.23), encoded by phnN.
- H2O + Alpha-D-Ribose 5-phosphate => Phosphate + D-Ribose in the periplasm. Ribose 5-phosphate phosphatase, encoded by aphA.
- L-Rhamnose <=> L-Rhamnulose in the cytosol. L-rhamnose isomerase (EC 5.3.1.14), encoded by rhaA.
- ATP + L-Rhamnulose => ADP + H+ + L-Rhamnulose 1-phosphate in the cytosol. Rhamnulokinase (EC 2.7.1.5), encoded by rhaB.
- L-tartrate => H2O + Oxaloacetate in the cytosol. L(+)-tartrate dehydratase (EC 4.2.1.32), encoded by ttdA and ttdB.
- 2-Oxoglutarate + O2 + Taurine => Aminoacetaldehyde + CO2 + H+ + Sulfite + Succinate in the cytosol. Taurine dioxygenase (EC 1.14.11.17), encoded by tauD.
- H2O + UDP-N-acetyl-D-galactosamine => N-Acetyl-D-galactosamine 1-phosphate + 2 H+ + UMP in the periplasm. UDP-N-acetyl-D-galactosamine pyrophosphohydrolase (periplasm) (EC 3.6.1.45), encoded by ushA.
- N-Acetyl-D-galactosamine 1-phosphate + H2O => N-Acetyl-D-galactosamine + Phosphate in the periplasm. N-acetyl-D-galactosamine 1-phosphatase (periplasm) (EC 3.1.3.10), no gene assigned.
- H2O + UDP-N-acetyl-D-glucosamine => N-Acetyl-D-glucosamine 1-phosphate + 2 H+ + UMP in the periplasm. UDP-N-acetyl-D-glucosamine pyrophosphohydrolase (periplasm) (EC 3.6.1.45), encoded by ushA.
- N-Acetyl-D-glucosamine 1-phosphate + H2O => N-Acetyl-D-glucosamine + Phosphate in the periplasm. N-acetyl-D-glucosamine 1-phosphatase (periplasm) (EC 3.1.3.10), no gene assigned.
- H2O + Trehalose => 2 D-Glucose in the periplasm. Alpha,alpha-trehalase (periplasm) (EC 3.2.1.28), encoded by treA.
- H2O + UDPgalactose => Alpha-D-Galactose 1-phosphate + 2 H+ + UMP in the periplasm. UDPgalactose pyrophosphohydrolase (EC 3.6.1.45), encoded by ushA.
- Alpha-D-Galactose 1-phosphate + H2O => D-Galactose + Phosphate in the periplasm. D-galactose 1-phosphatase (EC 3.1.3.94), encoded by agp.
- H2O + UDPglucose => D-Glucose 1-phosphate + 2 H+ + UMP in the periplasm. UDPglucose pyrophosphohydrolase (EC 3.6.1.8, 3.6.1.45, 3.6.1.9), encoded by ushA.
- H2O + UDP-D-glucuronate => D-Glucuronate 1-phosphate + 2 H+ + UMP in the periplasm. UDP-D-glucuronate pyrophosphohydrolase (periplasm), encoded by ushA.
- D-Glucuronate 1-phosphate + H2O => D-Glucuronate + Phosphate in the periplasm. Glucuronate 1-phosphate phosphatase (periplasm), no gene assigned.
- H2O + Uridine => D-Ribose + Uracil in the cytosol. Uridine hydrolase (EC 3.2.2.3), encoded by rihB or rihA or rihC.
- ATP + D-Tagatose-1-phosphate => ADP + H+ + D-Tagatose 1,6-biphosphate in the cytosol. D Tagatose 1 phosphate kinase, encoded by pfkB.
- D-Xylose <=> D-Xylulose in the cytosol. Xylose isomerase (EC 5.3.1.5), encoded by xylA.
- ATP + D-Xylulose => ADP + H+ + D-Xylulose 5-phosphate in the cytosol. Xylulokinase (EC 2.7.1.17), encoded by araB or xylB.
- Chitobiose-6-phosphate + H2O => N-Acetyl-D-glucosamine 6-phosphate + N-Acetyl-D-glucosamine in the cytosol. Chitobiose-6-phosphate hydrolase, encoded by chbF. Closed in the default model.
- 2-Hydroxyhepta-2-4-dienedioate + H2O => 2,4-Dihydroxyhept-2-enedioate in the cytosol. 2hh24dd hydratase, encoded by hpaH.
- 2-Hydroxyhepta-2-4-dienedioate + H2O <=> 2,4-Dihydroxyhept-2-enedioate in the cytosol. 2hh24dd hydratase, encoded by hpaH.
- Cellobiose 6 phosphate => D-Glucose 6-phosphate + D-Glucose in the cytosol. Cellobiose hydrolase (EC 3.2.1.86), encoded by ECO26_2135.
- Cellobiose => 2 D-Glucose in the cytosol. Cellobiose hydrolase (EC 3.2.1.21, 3.2.1.74), encoded by ECO26_2135.
- H2O + Sucrose => D-Fructose + D-Glucose in the cytosol. Sucrose hydrolyzing enzyme (EC 3.2.1.26, 3.2.1.10, 2.4.1.9, 2.4.1.10, 3.2.1.48, 3.2.1.20, 2.4.1.4), encoded by ECO26_3423.
- H2O + Salicin => 2-(Hydroxymethyl)phenol + D-Glucose in the cytosol. Salicin hydrolase (EC 3.2.1.21), encoded by ECO26_2135.
- D Arabinose <=> D-Ribulose in the cytosol. L-fucose isomerase (EC 5.3.1.3), encoded by fucI.
- N Acetyl D galactosamine 6 phosphate => D-Tagatose 6-phosphate in the cytosol. Galactosamine-6-phosphate isomerase, encoded by agaI.
- Gamma-glutamyl-gamma-butyraldehyde + H2O + NADP+ <=> Gamma-glutamyl-gamma aminobutyric acid + 2 H+ + NADPH in the cytosol. Gamma-glutamyl-gamma aminobutyric acid dehydrogenase (EC 1.2.1.-), encoded by puuC.
- Gamma-glutamyl-gamma aminobutyric acid + H2O => 4-Aminobutanoate + L-Glutamate in the cytosol. Gamma-glutamyl-gamma-aminobutyric acid hydrolase (EC 3.5.1.94), encoded by puuD.
- ATP + L-Glutamate + Putrescine => ADP + Gamma-glutamyl-putrescine + H+ + Phosphate in the cytosol. Gamma glutamyl putrescine synthase (EC 6.3.1.11), encoded by puuA.
- Gamma-glutamyl-putrescine + H2O + O2 => Gamma-glutamyl-gamma-butyraldehyde + Hydrogen peroxide + Ammonium in the cytosol. Gamma glutamyl putrescine oxidase, encoded by puuB.

Subsystem: Alternate Carbon Metabolism